A KEGG ortholog group

Pathways
* PPAR signaling pathway (map03320)
* cAMP signaling pathway (map04024)
* Adipocytokine signaling pathway (map04920)
* Glucagon signaling pathway (map04922)
* Insulin resistance (map04931)
* Non-alcoholic fatty liver disease (map04932)
* Alcoholic liver disease (map04936)
* Hepatitis C (map05160)
* Chemical carcinogenesis - receptor activation (map05207)
* Diabetic cardiomyopathy (map05415)

Functional classification
* KEGG Orthology (KO) > Brite Hierarchies > Protein families: genetic information processing > Transcription factors
* KEGG Orthology (KO) > Brite Hierarchies > Protein families: signaling and cellular processes > Nuclear receptors
* Transcription factors > Eukaryotic type > Zinc finger > Cys4 thyroid hormone receptor-like
* Nuclear receptors > 1. Thyroid hormone like > 1C. Peroxisome proliferator-activated receptor (PPAR)

This ortholog is peroxisome proliferator-activated receptor alpha.
KEGG ortholog K07294
Symbol: NR1C1, PPARA

Genes in model organisms
* Homo sapiens (human): PPARA
* Mus musculus (house mouse): Ppara
* Rattus norvegicus (rat): Ppara
* Danio rerio (zebrafish): pparab, pparaa

References
* Sher T et al. cDNA cloning, chromosomal mapping, and functional characterization of the human peroxisome proliferator activated receptor. Biochemistry 32:5598-604 (1993) PMID:7684926
